Candidate Homo sapiens genes, from OCR of the figure and alias matching: SMAD2, SMAD3, SMAD4, TF
Candidate Mus musculus genes, from OCR of the figure and alias matching: Smad2, Smad3, sb, Smad4

Caption: IAV facilitates bacterial adherence through the activation of the TGF-β signaling pathway. IAV NA activates latent TGF-β, which turns on the Smad signaling pathway, resulting in the up-regulation of integrins and Fn expression in cells. As bacterial receptors, the overexpression of integrins and Fn increases host susceptibility to bacterial infection.
Paper: Influenza viral neuraminidase primes bacterial coinfection through TGF-β–mediated expression of host cell receptors. Ning Li, et al. Proc Natl Acad Sci U S A. 2015 Jan 6;112(1):238-243. PMC4291618, F7
Pathway figure: IAV facilitates bacterial adherence through the activation of the TGFB signaling pathway
